Rapoport-Luebering glycolytic shunt (MetaCyc pathway; reactions matched in BKMS-react)

- Bisphosphoglycerate mutase (EC 5.4.2.4) [Homo sapiens PGAM1, PGAM2, PGAM4, BPGM; Mus musculus Pgam1, Pgam2, Bpgm]: 3-phospho-D-glyceroyl phosphate = 2,3-bisphospho-D-glycerate
   note: natural substrates
   ids: KEGG R01662; MetaCyc BISPHOSPHOGLYCERATE-MUTASE-RXN; SABIO-RK 50; BRENDA BR20,BS1170
- no enzyme assigned: [protein]-L-histidine + 2,3-diphospho-D-glycerate = [protein]-Npi-phospho-L-histidine + 3-phospho-D-glycerate
   note: natural substrates, protein
   ids: MetaCyc RXN-15511
- 2,3-bisphosphoglycerate 3-phosphatase (EC 3.1.3.80) [Homo sapiens MINPP1; Mus musculus Minpp1]: 2,3-bisphospho-D-glycerate + H2O = 2-phospho-D-glycerate + phosphate
   note: natural substrates
   ids: MetaCyc RXN-11102; BRENDA BR49088
Gene names in square brackets are Swiss-Prot proteins with that EC number.